Organism: Homo sapiens

Steps in order:

Step 1: mRNA9 is translated to Nucleoprotein
Open reading frame 9a (ORF9a) of SARS-CoV-1 mRNA9 has a length of 1269 nt and encodes the 422 aa pre-nucleoprotein, the most abundant viral protein expressed during infection. Nucleoprotein is translated by cytosolic free ribosomes and most of it stays in the cytosol where it soon colocalizes with nsp3 and viral genomic RNA. It is involved in replication and transcription of the viral genome, but it is also a structural component of the virion (Thiel et al, 2003; Li et al, 2005; Stertz et al, 2007; Fung & Liu, 2019).
By mass spectrometric analysis, it was shown that methionine residues of the N protein are sulfur oxygenated (Krokhin et al. 2003), but the physiological relevance of this modification is unknown. The serine at position 2 of the N protein may be acetylated (Arnesen et al. 2005).
Reaction: m7G(5')pppAm-capped,polyadenylated-mRNA9 (NC_004718.3) -> N(2-422)
Compartment: cytosol
Where:
  m7G(5')pppAm-capped,polyadenylated-mRNA9 (NC_004718.3): with 5'-end (N7-methyl 5'-triphospho-guanosine)-(2'-O-methyl-adenosine)(2−) residue at 1, Poly(A) at 29751
References, PMID: 12775768, 12917450, 15496142, 16877062, 15848177, 17210170, 31226023
Followed by: Maturation of nucleoprotein
Leads on, in another pathway, to: Phosphorylation of nucleoprotein; SRPK1/2 phosphorylates nucleoprotein; Unphosphorylated nucleoprotein translocates to the plasma membrane

Step 2: mRNA5 is translated to protein M
SARS-CoV-1 mRNA5 open reading frame has a length of 666 nt and encodes the 221 aa preprotein M (Thiel et al, 2003).
Reaction: m7G(5')pppAm-capped,polyadenylated mRNA5 (NC_004718.3) [cytosol] -> nascent M [endoplasmic reticulum lumen]
Where:
  m7G(5')pppAm-capped,polyadenylated mRNA5 (NC_004718.3): with 5'-end (N7-methyl 5'-triphospho-guanosine)-(2'-O-methyl-adenosine)(2−) residue at 1, Poly(A) at 29751
References, PMID: 12917450
Followed by: Maturation of protein M
Leads on, in another pathway, to: Protein M localizes to the Golgi membrane; M protein gets N-glycosylated

Step 3: mRNA3 is translated to protein 3a
There is a mixed population of mRNA3 clones having six, seven, eight and nine T stretches located 14 nt downstream of the initiation codon that occur in vivo. The transcribed Us practically act as slippery sequences in heterogenous ORFs. Translation efficiency is reduced in slipping clones, however (Thiel et al, 2003; Tan et al, 2005; Wang et al, 2006).
Reaction: m7G(5')pppAm-capped,polyadenylated mRNA3 (NC_004718.3) [cytosol] -> 3a(1-274) [endoplasmic reticulum lumen]
Where:
  m7G(5')pppAm-capped,polyadenylated mRNA3 (NC_004718.3): with 5'-end (N7-methyl 5'-triphospho-guanosine)-(2'-O-methyl-adenosine)(2−) residue at 1, Poly(A) at 29751
References, PMID: 12917450, 15963240, 16500894
Followed by: Maturation of protein 3a
Leads on, in another pathway, to: 3a translocates to the ERGIC

Step 4: mRNA2 is translated to Spike
The open reading frame of SARS-CoV-1 mRNA2 has a length of 3767 nt and encodes the 1255 aa spike preprotein (Thiel et al, 2003).
Reaction: m7G(5')pppAm-capped,polyadenylated mRNA2 (NC_004718.3) [cytosol] -> nascent Spike [endoplasmic reticulum lumen]
Where:
  m7G(5')pppAm-capped,polyadenylated mRNA2 (NC_004718.3): with 5'-end (N7-methyl 5'-triphospho-guanosine)-(2'-O-methyl-adenosine)(2−) residue at 1, Poly(A) at 29751
References, PMID: 12917450
Followed by: Maturation of spike protein
Leads on, in another pathway, to: Spike protein gets N-glycosylated

Step 5: mRNA4 is translated to protein E
SARS-CoV-1 mRNA4 open reading frame has a length of 231 nt and encodes the 76 aa preprotein E (Thiel et al, 2003).
Reaction: m7G(5')pppAm-capped,polyadenylated mRNA4 (NC_004718.3) [cytosol] -> nascent E [endoplasmic reticulum lumen]
Where:
  m7G(5')pppAm-capped,polyadenylated mRNA4 (NC_004718.3): with 5'-end (N7-methyl 5'-triphospho-guanosine)-(2'-O-methyl-adenosine)(2−) residue at 1, Poly(A) at 29751
References, PMID: 12917450
Followed by: Maturation of protein E
Leads on, in another pathway, to: E protein gets N-glycosylated; E protein gets palmitoylated

Members (sub-pathways included) (29): CANX, GALNT1, GANAB, GSK3A, GSK3B, MGAT1, MOGS, PARP10, PARP14, PARP16, PARP4, PARP6, PARP8, PARP9, PRKCSH, RPS27A, ST3GAL1, ST3GAL2, ST3GAL3, ST3GAL4, ST6GAL1, ST6GALNAC2, ST6GALNAC3, ST6GALNAC4, SUMO1, UBA52, UBB, UBC, UBE2I
Severe acute respiratory syndrome-related coronavirus genes: 3a, E, M, N, NC_004718.3, S

Name of the pathway: Translation of Structural Proteins
Reactome R-HSA-9683701; GO: viral translation (GO:0019081)

Parent pathway: SARS-CoV-1 Infection
Sub-pathways:
- Maturation of nucleoprotein
- Maturation of protein M
- Maturation of protein 3a
- Maturation of spike protein
- Maturation of protein E

SARS-CoV-1 mRNA is translated according to the ribosomal scanning model. Virus mRNA is capped and polyadenylated, with regions of nontranslated sequences on both the 5' and 3' ends. Structural proteins are encoded after the polymerase/replicase genes by mRNAs 2 (Spike protein), 3, 4 (Envelope protein), 5 (Membrane protein), and 9. mRNA 3 and 9 are bicistronic, the proteins 3a and 9a (Nucleocapsid protein) having functions in virus assembly and structure. Translation happens in the ER with the exception of 9a which is translated by cytosolic free ribosomes (Fung and Liu, 2019).
References, PMID: 31226023